Genes coding for GPI-anchored membrane proteins

Organism: Plasmodium falciparum 3D7
Source: Malaria Parasite Metabolic Pathways (MPMP)

Category: Biochemistry > Post-translational - Other protein modifications

Proteins in the map:
- PF3D7_0206800: merozoite surface protein 2
- PF3D7_0206900: merozoite surface protein 5
- PF3D7_0207000: merozoite surface protein 4
- PF3D7_0304600: circumsporozoite (CS) protein
- PF3D7_0317100: 6-cysteine protein
- PF3D7_0405900: apical sushi protein
- PF3D7_0502400: ring-stage membrane protein 1 merozoite surface protein 8
- PF3D7_0502500: conserved Plasmodium protein, unknown function
- PF3D7_0504500: molo1 domain-containing protein, putative
- PF3D7_0508000: 6-cysteine protein
- PF3D7_0606800: VFT protein
- PF3D7_0612700: 6-cysteine protein p12
- PF3D7_0620000: PIMMS43 protein
- PF3D7_0620400: merozoite surface protein 10
- PF3D7_0707300: rhoptry-associated membrane antigen
- PF3D7_0828800: GPI-anchored micronemal antigen
- PF3D7_0930300: merozoite surface protein 1
- PF3D7_1002200: tryptophan-rich antigen 3
- PF3D7_1030900: ookinete surface protein p28
- PF3D7_1031000: ookinete surface protein p25
- PF3D7_1136200: conserved Plasmodium protein, unknown function
- PF3D7_1346700: 6-cysteine protein transmission blocking target antigen precursor
- PF3D7_1346800: 6-cysteine protein p47
- PF3D7_1364100: 6-cysteine protein p92
- PF3D7_1420700: surface protein P113
- PF3D7_1434400: conserved Plasmodium membrane protein, unknown function
